Plaur (MGI:MGI:97612)
GO-CAM causal activity model. Organism: Mus musculus.

Other statements:
- Plaur (located in plasma membrane) [direct assay: PMID 19897580]